Reaction catalysed:
- The enzyme catalyzes the hydrolytic cleavage of peptide bonds between two proline residues
Cofactors recorded on its proteins: Zn(2+) (2)

Swiss-Prot proteins (2 in 2 organisms):
- Clostridioides difficile (strain 630) (Peptoclostridium difficile): zmp1 (Q183R7)
- Paenibacillus alvei (strain ATCC 6344 / DSM 29 / NBRC 3343 / NCIMB 9371 / NCTC 6352) (Bacillus alvei): PAV_1c07830 (K4ZRC1)

This is EC 3.4.24.89, Pro-Pro endopeptidase.
Class: Hydrolases (EC 3.-.-.-) > Acting on peptide bonds (peptidases) (EC 3.4.-.-) > Metalloendopeptidases (EC 3.4.24.-)
Comments:
- This metalloprotease is secreted by the bacterium Peptoclostridium difficile.
